Ankrah2021 - Genome scale metabolic model of Drosophila gut microbe Lactobacillus plantarum (BioModels MODEL2002040006): Leucine biosynthesis
Organism: Lactiplantibacillus plantarum
1 reaction and 1 gene.

reaction | equation | compartment | EC | gene rule | PMID
Leucine transaminase | 4-Methyl-2-oxopentanoate + L-Glutamate <=> 2-Oxoglutarate + L-Leucine | cytoplasm | 2.6.1.42 | LpDm1_1319 | -